mel-8 (WB:WBGene00003193)
GO-CAM causal activity model. Organism: Caenorhabditis elegans.

Annotated activities:
- WBGene00003193 acts causally upstream of or within embryo development ending in birth or egg hatching [mutant phenotype: PMID 3224814]